Organism: Arabidopsis thaliana
Source: AraCyc 15.0

Steps:
1. L-cysteine + hydrogen cyanide => hydrogen sulfide + 3-cyano-L-alanine + H+ (EC 4.4.1.9)
   enzyme: L-3-cyanoalanine synthase, encoded by AT5G28020.1, AT3G04940.1; evidence: computational
   enzyme: L-3-cyanoalanine synthase, encoded by AT3G61440.1; Km hydrogen cyanide 60 µM, L-cysteine 2540 µM; evidence: experimental, PMID 10889265
2. H+ + 2 H2O + 3-cyano-L-alanine => ammonium + L-aspartate (EC 3.5.5.4)
   enzyme: 3-cyano-L-alanine nitrilase, encoded by NIT4 (AT5G22300.1); evidence: experimental, PMID 11060302
3. H+ + H2O + 3-cyano-L-alanine <=> L-asparagine (EC 4.2.1.65)
   enzyme: 3-cyanoalanine hydratase, encoded by NIT4 (AT5G22300.1); evidence: experimental, PMID 11060302
   follows step 1

Genes (4): CYSD2, CYSC1, CYSD1, NIT4

The pathway described above is: cyanide detoxification I

Identifier: ASPSYNII-PWY
Synonyms: asparagine biosynthesis II; β-cyanoalanine biosynthesis; cyanide detoxification
Pathway class: Degradation/Utilization/Assimilation - Other; L-asparagine Biosynthesis; Cyanide Detoxification
Linked pathways: hydrogen cyanide -> cyanide degradation
Evidence: computational, curator inference
References: PMID 16786295, 11060302, 10889265

Summary:
Supporting evidence for this pathway in Arabidopsis thaliana col: Enzyme(s) that catalyzes one or more of the key reactions in this pathway were predicted in Arabidopsis thaliana col. 

Summary from MetaCyc:

Hydrogen cyanide is formed in stoichiometrically equal amounts to ethylene as a byproduct of ethylene biosynthesis (see ethylene biosynthesis I (plants)) during the oxidation of 1-aminocyclopropane-1-carboxylate (ACC), the immediate precursor of ethene [PMID 16593463]. 

Cyanide is toxic to all living cells and requires rapid detoxification in the plant tissues [PMID 3073064] [PMID 12422245]. Furthermore, as a defense mechanism, cyanide is also released from cyanogenic glucosides, i.e. cyanogenesis, by cyanogenic plants (see for example taxiphyllin bioactivation, vicianin bioactivation). Cyanide is detoxified to 3-cyano-L-alanine, a non-protein amino acid which is wide-spread in higher plants and is neurotoxic to many animals. In most plants, 3-cyano-L-alanine can be further metabolized to L-asparagine and L-aspartate (this pathway) [PMID 11060302].

There is also evidence that hydrogen cyanide plays a regulatory (maybe signaling) function in physiological processes (, e.g. seed germination ( [PMID 18448476] ), nitrate assimilation () or in plant responses to stress and other environmental factors ( [PMID 21075959]).

Since the early 1960s, studies have shown that C-14 labeled hydrocyanic acid can be incorporated to L-asparagine in the seedlings of an array of plants, including sorghum, barley, pea, flax, and soybean [PMID 4798760]. Enzymes that catalyze the two sequential reactions, β-cyanoalanine synthase and β-cyanoalanine hydrolase have been isolated and their enzyme activities have been confirmed in Arabidopsis and other higher plants [PMID 4627358, 11060302, 1055433, 10845460, 10889265, 16786295]. 

A temporal and spatial association exists between ethylene synthesis and cyanide detoxifying activity (this pathway) indicating a semi-quantitative relationship between ACC oxidase and β-cyanoalanine synthase, the two key enzymes of the respective pathways [PMID 3073064].
